sulfoquinovose degradation III

Organisms with evidence: Escherichia coli str. K-12 substr. MG1655
Source: MetaCyc
The source copy stores no step order; order and directions below are inferred from shared metabolites.

Reactions in order:
1. 6-sulfo-β-D-quinovose => 6-deoxy-6-sulfo-D-fructose (EC 5.3.1.31; RXN-15296)
   enzyme: sulfoquinovose isomerase [Escherichia coli], encoded by yihS (b3880); located in cytosol
2. 6-deoxy-6-sulfo-D-fructose + D-glyceraldehyde 3-phosphate => (2S)-3-sulfolactaldehyde + β-D-fructofuranose 6-phosphate (EC 2.2.1.14; RXN-22106)
   enzyme: 6-deoxy-6-sulfo-D-fructose transaldolase, gene not recorded
3. (2S)-3-sulfolactaldehyde + H2O + NAD(P)+ => (2S)-3-sulfolactate + NAD(P)H + 2 H+ (EC 1.2.1.97; RXN-17101)
   enzyme: 3-sulfolactaldehyde dehydrogenase, encoded by PpSQ1_00088
4. (2S)-3-sulfolactate => (2S)-3-sulfolactate [out] (TRANS-RXN-446)
   enzyme: 3-sulfolactate exporter, gene not recorded

Genes (2): yihS, PpSQ1_00088

Identifier: PWY-8213
Pathway class: Sulfoquinovose Degradation
Expected taxonomic range: Bacteria
Key reactions: 6-deoxy-6-sulfo-D-fructose transaldolase
